Signaling pathways that contribute to CF activation and stress response
Protective transcriptional mechanisms in cardiomyocytes and cardiac fibroblasts. Cameron S. Brand, et al. J Mol Cell Cardiol. ;132:1-12. PMC6571165, F2

Signaling pathways that contribute to CF activation and stress response. Disease or mechanical stress can stimulate multiple pathways including calcineurin (Cn)/NFAT, TGFβ, GPCR, and EGFR signaling. The TGFβ pathway provides an established mechanism to stimulate SMAD-dependent CF activation and fibrosis. RhoA/MRTF-dependent signaling plays a central role in CF activation through the non-canonical TGFβ pathway, GPCR stimulation, or EGFR activation. Inhibition of TGFβ signaling by Y-27632 or Fasudil treatment, or by repressive SMAD6/7 signaling, provide nodes to control CF activation. CF activation may also be modulated through epigenetic modulation such as pharmacological inhibition of HDAC-1 or BRD4. Finally, exercise can increase mechanical load in the absence of fibrosis, potentially by maintaining an antioxidant response regulated by NRF2.

Possible Homo sapiens genes, matched automatically to the figure's text: EGFR, GRK2, RHOA, SRF, BRD4, HDAC1
